isamoltane
Homo sapiens, Comparative Toxicogenomics Database, MeSH C058392

Isamoltane results in decreased activity of protein:
- KCNH2 (PMID 28551711)
